Heterotrimeric G-protein signaling pathway-Gq alpha and Go alpha mediated pathway

Organism: multiple species (generic pathway)
Source: PANTHER Pathway P00027

Outcomes:
- GPCR endocytosis: activated by: Complex (GqPCR/Arrestin)
- GPCR endocytosis: activated by: Complex (GoPCR/Arrestin)
- GPCR endocytosis: regulated by: Clathrin
- Rho effectors: regulated by: RhoA {active}

Gq alpha and Go alpha mediated pathways are G-protein receptor activated pathways. A number of activated receptors can bind to and activate the associated heterotrimeric G-protein consisting of either Gq alpha or Go alpha. The activated, GTP-bound G alpha subunit dissociates from its cognate beta gamma subunit and is free to effect downstream signaling molecules. In the case of Gq alpha, the downstream molecules Rho-GEF and Phospholipase C-beta are activated. In the case of Go alpha, calcium channels and G-protein inwardly rectifying potassium channels are activated and RAP1GAP is inhibited.

Steps (the source gives no order; links and order are inferred where one step's product is used by another), forming a cycle whose starting point here is arbitrary:

1. Heterodimer association
Inputs: Complex (Goalpha/Gbeta/ Ggamma) + GoPCR
Outputs: Complex (GoPCR/Goalpha/ Gbeta/Ggamma)
Compartment: cytosol
Where:
  Complex (Goalpha/Gbeta/ Ggamma) = complex of Ggamma, Gbeta, Goalpha
  Ggamma: family of Homo sapiens GNG2, GNG5, GNGT2, GNG12, GNG10, GNG7, GNGT1, GNG3, GNG13, GNG4, GNG8; Bos taurus GNG13, GNGT1, GNG2, GNGT2, GNG8, GNG12, GNG10, GNG5, GNG3, GNG4, GNG7; Canis lupus familiaris A0A8I3PWP4, GNG3, LOC119877015, GNGT1, GNG13, GNG8; Danio rerio gng7, gngt2a, gng3; Gallus gallus RCJMB04_22c19, GNG5; Macaca mulatta GNG12, GNG4, GNG7, GNG13, GNG5, GNG2; Monodelphis domestica GNG8, GNG4, GNG3, GNG13, GNG12, A0A5F8GE23; Mus musculus Gng7, Gng2, Gngt1, Gng13, Gng8, Gng10, Gngt2, Gng12, Gng4, Gng5, Gng3; Ornithorhynchus anatinus GNG5, GNG7, GNG2, GNG4, GNG13; Pan troglodytes GNG12, GNG10, GNGT1, GNG3, GNG4, GNG5; Rattus norvegicus Gngt1, Gng3, Gng7, Gng12, Gng5, Gng8; Xenopus tropicalis gng3, gng2
  Gbeta: family of Homo sapiens GNB4, GNB2, GNB1; Arabidopsis thaliana GB1; Aspergillus nidulans FGSC A4 sfaD; Bos taurus GNB4, GNB2, GNB1; Branchiostoma floridae LOC118430472; Caenorhabditis elegans gpb-1; Canis lupus familiaris GNB4, GNB1; Cryptococcus deneoformans JEC21 CND03830; Danio rerio gnb1a, gnb4a, gnb1b; Dictyostelium discoideum gpbA; Dictyostelium purpureum DICPUDRAFT_93216; Drosophila melanogaster Gbeta76C; Gallus gallus GNB1, GNB4; Ixodes scapularis Gbeta13F; Macaca mulatta GNB4, GNB1; Monodelphis domestica GNB4, GNB1; Mus musculus Gnb2, Gnb4, Gnb1; Neurospora crassa OR74A gnb-1; Ornithorhynchus anatinus GNB4, GNB1; Pan troglodytes GNB2, GNB4; Rattus norvegicus Gnb2, Gnb1; Saccharomyces cerevisiae S288C STE4; Schizosaccharomyces pombe 972h- git5; Sclerotinia sclerotiorum 1980 UF-70 SS1G_03482
  Goalpha: family of Homo sapiens GNAO1; Macaca mulatta GNAO1; Mus musculus Gnao1; Pan troglodytes GNAO1; Rattus norvegicus Gnao1
  GoPCR: family of Homo sapiens GPR45, SSTR2, OPRK1, ADORA2A, GRM8, SSTR1, CHRM5, ADORA3, CHRM4, DRD4, GRM5, CHRM2, OPRM1, SSTR3, DRD5, OPRD1, CHRM3, OPRL1, GRM3, GRM1, ADORA1, DRD2, GRM7, SSTR4, DRD1, ADORA2B, GRM2, GRM6, CHRM1, GRM4, SSTR5; Anopheles gambiae 1271793; Bos taurus ADORA1, CHRM5, CHRM2, DRD1, OPRM1, SSTR2, SSTR1, OPRK1, GRM6, DRD2, ADORA3, CHRM1, GRM2, GRM4, GRM7, GRM3; Canis lupus familiaris ADORA2A, CHRM3, ADORA2B, OPRK1, DRD2, CHRM4, ADORA1, GRM6, GRM5, OPRD1, GRM8, SSTR1; Danio rerio oprm1, sstr2a, sstr1a, oprd1a, drd1a, drd1b; Drosophila melanogaster Dop1R2, mGluR, Dop1R1, AstC-R1, AdoR; Gallus gallus CHRM4, CHRM2, ADORA2B, CHRM3, ADORA3, GRM5, DRD2, ADORA1, CHRM5, GRM3; Macaca mulatta GRM8, CHRM1, GRM5, ADORA1, DRD3, SSTR1, SSTR3, DRD2, GRM2, DRD4, CHRM3, GRM3, DRD1, GRM1, SSTR4, GRM4, GRM7, CHRM5; Monodelphis domestica A0A5F8GSQ7, SSTR2, GRM4, CHRM2, OPRM1, GRM3, SSTR1, F6T0L6; Mus musculus Oprd1, Drd3, Oprl1, Adora2b, Sstr4, Chrm3, Grm1, Grm3, Grm8, Gpr45, Oprk1, Chrm1, Sstr1, Drd1, Chrm4, Drd5, Drd4, Grm4, Adora2a, Grm5, Drd2, Grm7, Grm6, Sstr3, Oprm1, Grm2, Chrm5, Sstr5, Adora1, Chrm2, Sstr2; Ornithorhynchus anatinus GRM8, SSTR2; Pan troglodytes GRM7, ADORA2A, SSTR4, GRM4, CHRM3, CHRM1, GRM2, ADORA1, CHRM2, GRM1, GRM3, SSTR2, ADORA2B, OPRD1, CHRM5, OPRM1, GRM6, DRD5, DRD2, DRD4, DRD3, DRD1; Rattus norvegicus Adora2b, Drd2, Drd4, Chrm1, Chrm3, Oprk1, Sstr5, Grm3, Grm6, Oprl1, Sstr3, Drd3, Grm2, Chrm2, Drd1, Adora2a, Gpr45, Sstr2, Grm8, Chrm5, Chrm4, Oprm1, Oprd1, Grm1, Adora3, Drd5, Grm5, Adora1; Xenopus tropicalis drd5, drd1c
  Complex (GoPCR/Goalpha/ Gbeta/Ggamma) = complex of Gbeta, Ggamma, Goalpha, GoPCR
Followed by: step 2

2. Heterodimer association
Inputs: Ligand + Complex (GoPCR/Goalpha/ Gbeta/Ggamma) [cytosol]
Outputs: Complex (Ligand/GoPCR/ Goalpha/Ggamma/ Gbeta) {active} [cytosol]
Where:
  Complex (Ligand/GoPCR/ Goalpha/Ggamma/ Gbeta) {active} = complex of Goalpha, Gbeta, Ligand, Ggamma, GoPCR
Followed by: step 3

3. Dissociation
Inputs: Complex (Ligand/GoPCR/ Goalpha/Ggamma/ Gbeta) {active} + GTP
Outputs: Complex (Gbeta/Ggamma) + Goalpha {active} + GDP + Complex (GoPCR/Ligand) {active}
Compartment: cytosol
Where:
  Complex (Gbeta/Ggamma) = complex of Gbeta, Ggamma
  Complex (GoPCR/Ligand) {active} = complex of Ligand, GoPCR
Followed by: step 11, step 6, step 23, step 4, step 5, step 24, step 21

4. State transition
Inputs: Goalpha {active}
Outputs: Goalpha + P
Compartment: cytosol
Catalyst: RGS
Where:
  RGS: family of Homo sapiens RGS16, RGS12, RGS17, RGS14, RGS18, RGS3, RGS2, RGS9, RGS19, RGS5, RGS7, RGS6, RGS13, RGS11, RGS4, RGS1, RGS8; Anopheles gambiae 1271449; Bos taurus RGS17, RGS8, RGS14, RGS5, RGS9, RGS1, RGS19, RGS7, RGS2, RGS16, RGS20; Caenorhabditis elegans rgs-1; Canis lupus familiaris RGS9, RGS2, RGS17, RGS18, RGS4; Danio rerio rgs7a; Drosophila melanogaster RSG7, Dhit; Gallus gallus RGS17, RGS6, RGS20; Macaca mulatta RGS6, RGS1, RGS12, RGS18, RGS14, RGS19, RGS7, RGS13, RGS2, RGS11; Monodelphis domestica F6UEK4, RGS17; Mus musculus Rgs9, Rgs19, Rgs4, Rgs18, Rgs14, Rgs12, Rgs16, Rgs17, Rgs5, Rgs1, Rgs7, Rgs8, Rgs11, Rgs20, Rgs6, Rgs2, Rgs3; Pan troglodytes RGS17, RGS7, RGS12, RGS13, RGS1, RGS2, RGS18, RGS9, RGS3, RGS11, RGS16, RGS14; Rattus norvegicus Rgs20, Rgs18, Rgs5, Rgs4, Rgs3, Rgs2, Rgs17, Rgs8, Rgs19, Rgs14, Rgs16, Rgs12, Rgs7
Followed by: step 6

5. Dissociation
Inputs: Complex (GoPCR/Ligand) {active} [cytosol] + ATP [cytosol]
Outputs: GoPCR [cytosol] + ADP [cytosol] + Ligand
Catalyst: GPRK [cytosol]
Where:
  GPRK: family of Homo sapiens GRK2, KCNJ6, GRK5, KCNJ9, GRK6, KCNJ3, GRK7, GRK4, GRK3, KCNJ5; Bos taurus GRK3, KCNJ3, KCNJ5, GRK6, GRK5, GRK7, GRK2, KCNJ6; Canis lupus familiaris GRK2, GRK5, GRK6; Danio rerio grk3; Drosophila melanogaster Gprk1; Gallus gallus KCNJ3, GRK5; Macaca mulatta KCNJ3, GRK3, GRK2, GRK6, GRK7, KCNJ5, GRK5, KCNJ6; Monodelphis domestica F7DA21, A0A5F8GHL2, KCNJ6, A0A5F8HDP0; Mus musculus Grk5, Grk2, Grk6, Kcnj5, Grk3, Grk4, Kcnj6, Kcnj9, Kcnj3; Ornithorhynchus anatinus KCNJ6; Pan troglodytes GRK2, GRK4, GRK3, GRK5, KCNJ3; Rattus norvegicus Grk4, Kcnj3, Grk2, Kcnj9, Grk5, Kcnj6, Grk6
Followed by: step 18, step 2, step 7

6. Heterodimer association
Inputs: Goalpha + Complex (Gbeta/Ggamma)
Outputs: Complex (Goalpha/Gbeta/ Ggamma)
Compartment: cytosol
Inhibited by: AGS3
Where:
  AGS3: family of Homo sapiens GPSM1, GPSM2; Bos taurus GPSM2, GPSM1; Macaca mulatta GPSM1; Monodelphis domestica GPSM2; Mus musculus Gpsm2, Gpsm1; Pan troglodytes GPSM2; Rattus norvegicus Gpsm1
Followed by: step 1

7. Heterodimer association
Inputs: Complex (GqPCR/Gqalpha/ Gbeta/Ggamma) [cytosol] + Ligand
Outputs: Complex (GqPCR/Gqalpha/ Gbeta/Ggamma/ Ligand) {active} [cytosol]
Where:
  Complex (GqPCR/Gqalpha/ Gbeta/Ggamma) = complex of Ggamma, Gbeta, Gqalpha, GqPCR
  Gqalpha: family of Homo sapiens GNA11, GNA14, GNAQ, GNA15; Bos taurus GNA11, GNA14, GNAQ, GNA15; Danio rerio gna11b, gnaq; Gallus gallus RCJMB04_23b22; Macaca mulatta GNA14, GNA11; Monodelphis domestica LOC100011605, GNA11, LOC100011567; Mus musculus Gna11, Gnaq, Gna15, Gna14; Pan troglodytes GNA14, GNAQ; Rattus norvegicus Gna14, Gna15, Gna11
  GqPCR: family of Homo sapiens GNRHR, GRM8, CHRM5, CHRM4, CHRM2, GRM5, BDKRB1, CHRM3, GRM3, GRM1, GRM7, GRM2, GRM6, CHRM1, BDKRB2, GRM4; Anopheles gambiae 1269400, 1275250; Bos taurus GNRHR, CHRM5, CHRM2, GRM6, CHRM1, GRM2, GRM4, GRM7, GRM3; Caenorhabditis briggsae A0AAE8ZMC1; Caenorhabditis elegans mgl-1, gar-3; Canis lupus familiaris BDKRB2, CHRM3, GNRHR, CHRM4, GRM6, GRM5, GRM8; Drosophila melanogaster mGluR, mAChR-B, AkhR, mAChR-A; Gallus gallus CHRM4, CHRM2, GNRHR2, CHRM3, GRM5, CHRM5, GRM3; Macaca mulatta GRM8, CHRM1, GRM5, GNRHR2, GRM2, CHRM3, GRM3, GRM1, GRM4, GRM7, BDKRB2, CHRM5; Monodelphis domestica A0A5F8GSQ7, GRM4, GNRHR, CHRM2, GRM3; Mus musculus Bdkrb1, Chrm3, Grm1, Gnrhr, Grm3, Grm8, Chrm1, Chrm4, Grm4, Grm5, Grm7, Grm6, Bdkrb2, Grm2, Chrm5, Chrm2; Ornithorhynchus anatinus GRM8; Pan troglodytes GRM7, GRM4, CHRM3, CHRM1, GRM2, CHRM2, GRM1, GRM3, GNRHR, BDKRB2, CHRM5, GRM6, BDKRB1; Rattus norvegicus Chrm1, Chrm3, Grm3, Grm6, Bdkrb2, Grm2, Chrm2, Grm8, Bdkrb1, Chrm5, Chrm4, Grm1, Gnrhr, Grm5
  Complex (GqPCR/Gqalpha/ Gbeta/Ggamma/ Ligand) {active} = complex of Ligand, Ggamma, GqPCR, Gqalpha, Gbeta
Followed by: step 8

8. Dissociation
Inputs: Complex (GqPCR/Gqalpha/ Gbeta/Ggamma/ Ligand) {active} + GTP
Outputs: Complex (Ligand/GqPCR) {active} + Complex (Gbeta/Ggamma) + Gqalpha {active} + GDP
Compartment: cytosol
Where:
  Complex (Ligand/GqPCR) {active} = complex of Ligand, GqPCR
Followed by: step 11, step 10, step 9, step 13, step 6, step 14, step 23, step 24, step 21

9. State transition
Inputs: RhoGEF
Outputs: RhoGEF {active}
Compartment: cytosol
Catalyst: Gqalpha {active}
Where:
  RhoGEF: family of Homo sapiens ARHGEF1; Mus musculus Arhgef1; Pan troglodytes ARHGEF1; Rattus norvegicus Arhgef1
Followed by: step 10, step 19

10. State transition
Inputs: Gqalpha {active}
Outputs: Gqalpha + P
Compartment: cytosol
Catalyst: RGS | RhoGEF {active}
Followed by: step 11

11. Heterodimer association
Inputs: Complex (Gbeta/Ggamma) + Gqalpha
Outputs: Complex (Gqalpha/Gbeta/ Ggamma)
Compartment: cytosol
Where:
  Complex (Gqalpha/Gbeta/ Ggamma) = complex of Gbeta, Ggamma, Gqalpha
Followed by: step 12

12. Heterodimer association
Inputs: Complex (Gqalpha/Gbeta/ Ggamma) + GqPCR
Outputs: Complex (GqPCR/Gqalpha/ Gbeta/Ggamma)
Compartment: cytosol
Followed by: step 7

13. Dissociation
Inputs: Complex (Ligand/GqPCR) {active} [cytosol] + ATP [cytosol]
Outputs: ADP [cytosol] + GqPCR [cytosol] + Ligand
Catalyst: GPRK [cytosol]
Followed by: step 2, step 20, step 7

14. State transition
Inputs: Phospholipase C-beta
Outputs: Phospholipase C-beta {active}
Compartment: cytosol
Catalyst: Gqalpha {active}
Where:
  Phospholipase C-beta: family of Homo sapiens PLCB4, PLCB1, PLCB3, PLCB2; Bos taurus PLCB1; Canis lupus familiaris PLCB3, PLCB4, PLCB1, PLCB2; Gallus gallus PLCB4; Macaca mulatta PLCB3, PLCB1, PLCB4, PLCB2; Monodelphis domestica PLCB1, A0A5F8GMA6; Mus musculus Plcb3, Plcb1, Plcb2, Plcb4; Ornithorhynchus anatinus PLCB1; Pan troglodytes PLCB3, PLCB2, PLCB1, PLCB4; Rattus norvegicus Plcb3, Plcb2, Plcb4, Plcb1
Followed by: step 15

15. State transition
Inputs: PiP2
Outputs: IP3
Compartment: cytosol
Catalyst: Phospholipase C-beta {active}
Followed by: step 16

16. State transition
Inputs: IP3 channel
Outputs: IP3 channel {active}
Compartment: endoplasmic reticulum
Regulated by: IP3 [cytosol]
Where:
  IP3 channel: family of Homo sapiens ITPR1, ITPR2, ITPR3; Bos taurus ITPR2, ITPR3, ITPR1; Canis lupus familiaris ITPR3; Gallus gallus ITPR1, ITPR2; Macaca mulatta ITPR2, ITPR1; Monodelphis domestica F6VQP7, A0A5F8H1Y0, ITPR2; Mus musculus Itpr2, Itpr1, Itpr3; Pan troglodytes ITPR1, ITPR3, ITPR2; Rattus norvegicus Itpr3, Itpr1, Itpr2
Followed by: step 17

17. Transport
Inputs: Ca2+ [endoplasmic reticulum]
Outputs: Ca2+ [cytosol]
Activated by: IP3 channel {active} [endoplasmic reticulum]

18. Heterodimer association
Inputs: GoPCR + Arrestin
Outputs: Complex (GoPCR/Arrestin)
Compartment: cytosol
Where:
  Complex (GoPCR/Arrestin) = complex of Arrestin, GoPCR
Followed by: GPCR endocytosis

19. State transition
Inputs: RhoA + GTP
Outputs: GDP + RhoA {active}
Compartment: cytosol
Catalyst: RhoGEF {active}
Where:
  RhoA: family of Homo sapiens RHOA; Bos taurus RHOA; Danio rerio rhoab, rhoaa, rhocb; Gallus gallus RHOC; Monodelphis domestica RHOA; Mus musculus Rhoa; Pan troglodytes RHOA
Followed by: Rho effectors

20. Heterodimer association
Inputs: GqPCR + Arrestin
Outputs: Complex (GqPCR/Arrestin)
Compartment: cytosol
Where:
  Complex (GqPCR/Arrestin) = complex of GqPCR, Arrestin
Followed by: GPCR endocytosis

21. State transition
Inputs: GIRK
Outputs: GIRK {active}
Compartment: cytosol
Regulated by: Complex (Gbeta/Ggamma)
Where:
  GIRK: family of Homo sapiens GNG2, GNG5, GNGT2, GNB3, GNG12, GNG10, GNG7, GNB4, GNB2, GNB1, GNG3, GNG4, GNG8; Bos taurus GNG2, GNGT2, GNG8, GNB2, GNG12, GNG10, GNG5, GNB4, GNG3, GNG4, GNB1, GNB3, GNG7; Canis lupus familiaris GNB1, A0A8I3PWP4, GNG3, GNB4, LOC119877015, GNG8; Danio rerio gnb1a, gnb4a, gng3, gnb1b; Drosophila melanogaster Ggamma1; Gallus gallus GNB4, GNG5; Macaca mulatta GNG12, GNG4, GNG7, GNB4, GNG5, GNB1, GNG2, GNB3; Monodelphis domestica GNG8, GNB3, GNG4, GNB4, GNG3, GNG12, A0A5F8GE23, GNB1; Mus musculus Gnb2, Gng7, Gng2, Gnb4, Gng8, Gnb3, Gng10, Gngt2, Gng12, Gng4, Gng5, Gng3, Gnb1; Ornithorhynchus anatinus GNG5, GNB4, GNB1, GNG7, GNG2, GNG4; Pan troglodytes GNG12, GNB4, GNG10, GNG3, GNB3, GNG4, GNG5, GNB2; Rattus norvegicus Gnb3, Gng3, Gng7, Gng12, Gnb2, Gng5, Gnb1, Gng8; Xenopus tropicalis gng3, gng2
Followed by: step 22

22. Transport
Inputs: K+
Outputs: K+ [cytosol]
Activated by: GIRK {active} [cytosol]

23. State transition
Inputs: Rap1GAP {active}
Outputs: Rap1GAP
Compartment: cytosol
Catalyst: Complex (Gbeta/Ggamma)
Where:
  Rap1GAP: family of Homo sapiens RAP1GAP, GARNL3; Canis lupus familiaris GARNL3; Macaca mulatta GARNL3; Mus musculus Garnl3; Pan troglodytes GARNL3; Rattus norvegicus Rap1gap

24. State transition
Inputs: Ca2+channel {active}
Outputs: Ca2+channel
Compartment: cytosol
Regulated by: Complex (Gbeta/Ggamma)
Where:
  Ca2+channel: family of Homo sapiens CACNA1E, CACNA1A, CACNA1B; Bos taurus CACNA1A, CACNA1B, CACNA1E; Macaca mulatta CACNA1E; Mus musculus Cacna1b, Cacna1e, Cacna1a; Pan troglodytes CACNA1E; Rattus norvegicus Cacna1b, Cacna1e

25. State transition
Inputs: CalDAG-GEF
Outputs: CalDAG-GEF {active}
Compartment: cytosol
Activated by: Ca2+ | DAG
Where:
  CalDAG-GEF: family of Homo sapiens RASGRP3, RASGRP2, RASGRP4, RASGRP1; Bos taurus RASGRP2, RASGRP3, RASGRP1; Canis lupus familiaris RASGRP3, RASGRP1; Macaca mulatta RASGRP4, RASGRP1, RASGRP2; Mus musculus Rasgrp4, Rasgrp3, Rasgrp2, Rasgrp1; Pan troglodytes RASGRP3, RASGRP4, RASGRP1, RASGRP2; Rattus norvegicus Rasgrp2, Rasgrp1, Rasgrp4, Rasgrp3
Followed by: step 26

26. State transition
Inputs: GTP + Rap1
Outputs: GDP + Rap1 {active}
Compartment: cytosol
Catalyst: CalDAG-GEF {active}
Where:
  Rap1: family of Homo sapiens RAP1A, DNAJC27, RAP1B; Bos taurus DNAJC27, RAP1B, RAP1A; Branchiostoma floridae LOC118415323; Canis lupus familiaris RAP1B, DNAJC27; Danio rerio rap1b, rap1ab, rap1aa; Gallus gallus RAP1B, DNAJC27; Macaca mulatta LOC693750, DNAJC27, RAP1A; Monodelphis domestica RAP1B, DNAJC27; Mus musculus Rap1b, Dnajc27, Rap1a; Nematostella vectensis NEMVEDRAFT_v1g187791; Ornithorhynchus anatinus RAP1B; Pan troglodytes DNAJC27, RAP1A, RAP1B; Rattus norvegicus Rap1b, Dnajc27, Rap1a; Xenopus tropicalis rap1b
Followed by: step 27

27. State transition
Inputs: Rap1 {active}
Outputs: P + Rap1
Compartment: cytosol
Catalyst: Rap1GAP {active}
Followed by: step 26

28. State transition
Inputs: PKC
Outputs: PKC {active}
Compartment: cytosol
Catalyst: DAG
Activated by: Ca2+
Where:
  PKC: family of Homo sapiens PRKCZ, PRKCG, PRKCA, PRKCI, PRKCE, PRKCB, PRKCH, PRKCD, PRKCQ; Bos taurus PRKCQ, PRKCB, PRKCZ, PRKCE, PRKCH, PRKCG; Canis lupus familiaris PRKCH, PRKCZ, PRKCD, PRKCQ; Danio rerio prkci; Gallus gallus PRKCI, PRKCE, PRKCZ; Macaca mulatta PRKCQ, PRKCA, PRKCE, PRKCG, PRKCB; Monodelphis domestica A0A5F8GDI8, F6RA79; Mus musculus Prkcg, Prkch, Prkcz, Prkci, Prkce, Prkcb, Prkca, Prkcq, Prkcd; Pan troglodytes PRKCB, PRKCA, PRKCI, PRKCH, PRKCE; Rattus norvegicus Prkcg, Prkce, Prkcz, Prkci, Prkcd, Prkcq, Prkch; Xenopus tropicalis prkcb

29. Transport
Inputs: Ca2+
Outputs: Ca2+ [cytosol]
Activated by: Ca2+channel {active} [cytosol]

Participating genes (117): ADORA1, ADORA2A, ADORA2B, ADORA3, ARHGEF1, BDKRB1, BDKRB2, CACNA1A, CACNA1B, CACNA1E, CHRM1, CHRM2, CHRM3, CHRM4, CHRM5, CLTA, CLTB, CLTC, CLTCL1, DNAJC27, DRD1, DRD2, DRD4, DRD5, GARNL3, GNA11, GNA14, GNA15, GNAO1, GNAQ, GNB1, GNB2, GNB3, GNB4, GNG10, GNG12, GNG13, GNG2, GNG3, GNG4, GNG5, GNG7, GNG8, GNGT1, GNGT2, GNRHR, GPR45, GPSM1, GPSM2, GRK2, GRK3, GRK4, GRK5, GRK6, GRK7, GRM1, GRM2, GRM3, GRM4, GRM5, GRM6, GRM7, GRM8, ITPR1, ITPR2, ITPR3, KCNJ3, KCNJ5, KCNJ6, KCNJ9, OPRD1, OPRK1, OPRL1, OPRM1, PLCB1, PLCB2, PLCB3, PLCB4, PRKCA, PRKCB, PRKCD, PRKCE, PRKCG, PRKCH, PRKCI, PRKCQ, PRKCZ, RAP1A, RAP1B, RAP1GAP, RASGRP1, RASGRP2, RASGRP3, RASGRP4, RGS1, RGS11, RGS12, RGS13, RGS14, RGS16, RGS17, RGS18, RGS19, RGS2, RGS3, RGS4, RGS5, RGS6, RGS7, RGS8, RGS9, RHOA, SSTR1, SSTR2, SSTR3, SSTR4, SSTR5